Organism: Homo sapiens
Source: DisGeNet, disease

Members (43):
APC, ATOH1, BRCA2, BRD2, BRD3, BRD4, CCNE1, CDK6, CTNNB1, DNMT1, EHMT1, ERBB2, ESR2, FLI1, HIC1, IRS2, KAT6A, KDM4B, KDM4C, L3MBTL2, L3MBTL3, MPL, MYC, MYCL, MYCN, OTX2, PDGFRA, PIK3CG, PRAME, PTCH1, PTCH2, RASSF1, S100A10, S100A4, S100A6, SCG5, SCML2, SKP2, SMYD4, STAT3, STRADA, SUFU, VAV1

Category: Desmoplastic Medulloblastoma